stellariose and mediose biosynthesis (MetaCyc pathway; reactions matched in BKMS-react)

1. alpha-D-galactosyl-(1->3)-1D-myo-inositol + sucrose = myo-inositol + raffinose
   enzyme: galactinol-sucrose galactosyltransferase (EC 2.4.1.82) [Arabidopsis thaliana RFS1, RFS2, RFS4, RFS5, RFS6]
   note: natural substrates
   ids: KEGG R02411,R06071; MetaCyc 2.4.1.82-RXN; SABIO-RK 2349; BRENDA BR47525
2. UDP-alpha-D-galactose + myo-inositol = UDP + O-alpha-D-galactosyl-(1->3)-1D-myo-inositol
   enzyme: inositol 3-alpha-galactosyltransferase (EC 2.4.1.123) [Arabidopsis thaliana GOLS1, GOLS2, GOLS3, GOLS4, GOLS5, GOLS6, GOLS7, GOLS10]
   note: natural substrates
   ids: KEGG R01192,R06214; MetaCyc 2.4.1.123-RXN; BRENDA BR47555
3. raffinose + lychnose = stellariose + sucrose
   enzyme:  (EC 2.4.1)
   note: natural substrates
   ids: MetaCyc RXN-11491
4. 2 raffinose = 1F-alpha-D-galactosylraffinose + sucrose
   enzyme: raffinose-raffinose alpha-galactosyltransferase (EC 2.4.1.166)
   note: natural substrates
   ids: KEGG R00039,R06139; MetaCyc RXN-11490; BRENDA BR44170
5. raffinose = mediose + sucrose
   enzyme:  (EC 2.4.1)
   note: natural substrates
   ids: MetaCyc RXN-11492
Gene names in square brackets are Swiss-Prot proteins with that EC number.